L-glutamate + ATP + H(+) = L-glutamyl-5'-AMP + diphosphate
Rhea reaction RHEA:62456

Left side:
- L-glutamate [L-glutamate(1−)]: CHEBI:29985; formula C5H8NO4, charge -1; SMILES [NH3+][C@@H](CCC(=O)[O-])C(=O)[O-]
- ATP [ATP(4−)]: CHEBI:30616; formula C10H12N5O13P3, charge -4; SMILES Nc1ncnc2c1ncn2[C@@H]1O[C@H](COP(=O)([O-])OP(=O)([O-])OP(=O)([O-])[O-])[C@@H](O)[C@H]1O
- H(+) [hydron]: CHEBI:15378; formula H, charge 1; SMILES [H+]
Right side:
- L-glutamyl-5'-AMP [L-glutamyl-AMP(1−)]: CHEBI:144941; formula C15H20N6O10P, charge -1; SMILES Nc1ncnc2c1ncn2[C@@H]1O[C@H](COP(=O)([O-])OC(=O)[C@@H]([NH3+])CCC(=O)[O-])[C@@H](O)[C@H]1O
- diphosphate [diphosphate(3−)]: CHEBI:33019; formula HO7P2, charge -3; SMILES O=P([O-])([O-])OP(=O)([O-])O
Reaction SMILES (left to right): [NH3+][C@@H](CCC(=O)[O-])C(=O)[O-].NC1=NC=NC2=C1N=CN2[C@@H]1O[C@H](COP(=O)([O-])OP(=O)([O-])OP(=O)([O-])[O-])[C@@H](O)[C@H]1O.[H+]>>NC1=NC=NC2=C1N=CN2[C@@H]1O[C@H](COP(=O)([O-])OC(=O)[C@@H]([NH3+])CCC(=O)[O-])[C@@H](O)[C@H]1O.O=P([O-])([O-])OP(=O)([O-])O
Status: approved, chemically balanced.
Cross-references: MetaCyc RXN-18804; KEGG R12728
Comment: RHEA:62456 part of RHEA:62452

Literature: PMID:25814981
